ETV3
Organism: Homo sapiens
Identifier: P41162
Protein name: ETS translocation variant 3

Regulation collected from pathway and interaction resources:
1. MAPK1 (Mitogen-activated protein kinase 1) inhibits ETV3 [SIGNOR, Sparser, iPTMnet; PMID 22028470]
2. CREB1 (Cyclic AMP-responsive element-binding protein 1) induces transcription of ETV3 [ExTRI, NTNU.Curated, Pavlidis2021, RegNetwork, TRED, TRRUST, DoRothEA confidence A; PMID 14754893]
3. CREM (cAMP-responsive element modulator) induces transcription of ETV3 [ExTRI, NTNU.Curated; PMID 14754893]
4. ETV3 (ETS translocation variant 3) represses transcription of ETV3 [SIGNOR; PMID 22028471]
5. FOXP3 (Forkhead box protein P3) regulates transcription of ETV3 [HTRIdb; PMID 20554955]
6. Phosphorylation at Ser139 by MAPK1 [SIGNOR, Sparser; PMID 22028470]
7. Binding partners, no direction known: APP [HINT, InnateDB; PMID 21244100, 21832049]; NCOR2 [Cui2007, Wang]

Intercellular roles and location: intracellular
NetPath pathways: Thymic stromal lymphopoietin (TSLP)